# Anxa3, annexin A3 (Mus musculus)

Lipid-related gene in the LIPID MAPS Proteome Database (LMP001500). Gene ID 11745. UniProt O35639.

Synonyms: Anx3
Alternate names: annexin A3; PAP-III; annexin-3; annexin III; lipocortin III; 35-alpha calcimedin; placental anticoagulant protein III
Map Location: 5 E3 5 47.29 cM
Function: Inhibitor of phospholipase A2, also possesses anti- coagulant properties.
Similarity: Belongs to the annexin family. {ECO:0000305}.
Similarity: Contains 4 annexin repeats. {ECO:0000305}.
GO function: calcium-dependent phospholipid binding (IEA); calcium ion binding (IEA); phospholipase A2 inhibitor activity (IEA)
GO process: defense response to bacterium (IEA); neutrophil degranulation (IEA); phagocytosis (IEA); positive regulation of angiogenesis (IEA); positive regulation of endothelial cell migration (IEA); positive regulation of sequence-specific DNA binding transcription factor activity (IEA)
GO component: extracellular vesicular exosome (IEA); phagocytic vesicle membrane (IEA); plasma membrane (IEA); specific granule (IEA)
Domains: Annexin; Annexin repeat, conserved site; Annexin, type III; Annexin_repeat